SGCA (Homo sapiens): relations recorded in Comparative Toxicogenomics Database

SGCA is affected by 2,3,7,8-tetrachlorodibenzodioxine [PMID 21570461, 22298810]; benzatropine [PMID 34122009]; benzo[a]pyrene [PMID 27901495, 30157460]; bisphenol A [PMID 31601247]; carmustine [PMID 15980968]; ethylparaben [PMID 37690743]; silicon dioxide [PMID 25895662]; sunitinib [PMID 31533062]; triclosan [PMID 30510588]; valproic acid [PMID 29154799].